MSI2 (musashi RNA binding protein 2)
Homo sapiens, CollecTRI2

Regulator class: other regulator or complex
Content: signed links from curated resources and from text mining of abstracts (ExTRI2); counts in brackets are statements of an increase or a decrease

Repressed targets (1):
- NUMB (NUMB endocytic adaptor protein): SIGNOR (0 up, 3 down); PMID 21084860
